EC 2.4.1.318: demethyllactenocin mycarosyltransferase

Reaction catalysed:
- dTDP-beta-L-mycarose + demethyllactenocin = demethylmacrocin + dTDP + H(+)
Comments:
- The enzyme participates in the biosynthetic pathway of the macrolide antibiotic tylosin, which is produced by several species of Streptomyces bacteria.
Class: Transferases (EC 2.-.-.-) > Glycosyltransferases (EC 2.4.-.-) > Hexosyltransferases (EC 2.4.1.-)
Rhea reactions: dTDP-beta-L-mycarose + demethyllactenocin = demethylmacrocin + dTDP + H(+) (RHEA:14649)

Swiss-Prot proteins (1 in 1 organisms):
- Streptomyces fradiae (Streptomyces roseoflavus): tylCV (Q9XC67)
